Methylation: reactions of human microbiome metabolites (part 1 of 2)

Source: MiMeDB, the Microbial Metabolites Database

Reactions (main precursor => main product):
S-Adenosylmethionine => S-Adenosylhomocysteine; enzyme: Ribosomal RNA small subunit methyltransferase C; found in 1 microbe, among them Escherichia coli; source RHEA
S-Adenosylmethionine => S-Adenosylhomocysteine; enzyme: Ribosomal RNA large subunit methyltransferase K/L; found in 166 microbes, among them Aeromonas hydrophila, Shewanella sp. ANA-3, Magnetococcus marinus, Francisella tularensis, Escherichia coli, Yersinia enterocolitica, Shewanella sp. W3-18-1, Shewanella amazonensis, Psychromonas ingrahamii, Marinobacter nauticus, Shewanella baltica, Actinobacillus pleuropneumoniae, Shewanella loihica, Aeromonas salmonicida, Yersinia pestis, Stutzerimonas stutzeri, Enterobacter sp. 638, mendocina, Shewanella putrefaciens, Dichelobacter nodosus, Vibrio cholerae, Legionella pneumophila, Haemophilus influenzae, Pseudomonas putida, Psychrobacter sp. PRwf-1, Klebsiella pneumoniae, Pseudomonas aeruginosa, Actinobacillus succinogenes, Marinomonas sp. MWYL1, pseudotuberculosis, Cronobacter sakazakii, Vibrio campbellii, Citrobacter koseri, Shewanella sediminis, Serratia proteamaculans, Shewanella pealeana, Salmonella enterica, Xanthomonas campestris, Shewanella halifaxensis, Francisella philomiragia, Xylella fastidiosa, Haemophilus somnus, Acinetobacter baumannii, Shewanella woodyi, Stenotrophomonas maltophilia, Xanthomonas oryzae, Shigella boydii, tasmaniensis, Cellvibrio japonicus, Proteus mirabilis, Alteromonas mediterranea, Vibrio fischeri, Aliivibrio salmonicida, Buchnera aphidicola, Shewanella frigidimarina, Alkalilimnicola ehrlichii, Shewanella sp. MR-4, Shewanella sp. MR-7, Shigella flexneri, Alcanivorax borkumensis, Shewanella denitrificans, Pseudoalteromonas atlantica, Pseudomonas entomophila, Psychrobacter cryohalolentis, Chromohalobacter salexigens, Allochromatium vinosum, Saccharophagus degradans, Sodalis glossinidius, Hahella chejuensis, Thiomicrospira crunogena, Shigella dysenteriae, Pelobacter carbinolicus, Pseudoalteromonas haloplanktis, Pseudomonas fluorescens, Shigella sonnei, psychrerythraea, Pseudomonas syringae, Psychrobacter arcticus, Idiomarina loihiensis, Methylococcus capsulatus, succiniciproducens, Desulfotalea psychrophila, Pectobacterium atrosepticum, Acinetobacter sp. ADP1, Photobacterium profundum, Vibrio vulnificus, Photorhabdus luminescens, Haemophilus ducreyi, Vibrio parahaemolyticus, Shewanella oneidensis, Xanthomonas citri, Pasteurella multocida, Neisseria meningitidis; source RHEA
S-Adenosylmethionine => S-Adenosylhomocysteine; enzyme: Ribosomal RNA large subunit methyltransferase G; found in 106 microbes, among them Aeromonas hydrophila, Shewanella sp. ANA-3, Magnetococcus marinus, Escherichia coli, Yersinia enterocolitica, Shewanella sp. W3-18-1, Shewanella amazonensis, Psychromonas ingrahamii, Shewanella baltica, Shewanella loihica, Aeromonas salmonicida, Yersinia pestis, Stutzerimonas stutzeri, Enterobacter sp. 638, mendocina, Shewanella putrefaciens, Vibrio cholerae, Pseudomonas putida, Klebsiella pneumoniae, Pseudomonas aeruginosa, pseudotuberculosis, Cronobacter sakazakii, Vibrio campbellii, Citrobacter koseri, Shewanella sediminis, Serratia proteamaculans, Shewanella pealeana, Salmonella enterica, Shewanella halifaxensis, Shewanella woodyi, Streptomyces griseus, Shigella boydii, tasmaniensis, Alteromonas mediterranea, Vibrio fischeri, Aliivibrio salmonicida, Vibrio splendidus, Shewanella frigidimarina, Pseudomonas savastanoi, Shewanella sp. MR-4, Shewanella sp. MR-7, Shigella flexneri, Alcanivorax borkumensis, Shewanella denitrificans, Pseudoalteromonas atlantica, Pseudomonas entomophila, Shigella dysenteriae, Pseudoalteromonas haloplanktis, Pseudomonas fluorescens, Shigella sonnei, psychrerythraea, Pseudomonas syringae, Pectobacterium atrosepticum, Photobacterium profundum, Vibrio vulnificus, Streptomyces avermitilis, Vibrio parahaemolyticus, Shewanella oneidensis, Streptomyces coelicolor; source RHEA
S-Adenosylmethionine => S-Adenosylhomocysteine; enzyme: Ribosomal RNA large subunit methyltransferase G; found in 1 microbe, among them Escherichia coli; source RHEA
S-Adenosylmethionine => S-Adenosylhomocysteine; enzyme: Ribosomal RNA small subunit methyltransferase B; found in 84 microbes, among them Escherichia coli, Yersinia enterocolitica, Yersinia pestis, Enterobacter sp. 638, Klebsiella pneumoniae, pseudotuberculosis, Cronobacter sakazakii, Citrobacter koseri, Serratia proteamaculans, Salmonella enterica, Shigella boydii, tasmaniensis, Proteus mirabilis, Escherichia fergusonii, Pectobacterium carotovorum, Haemophilus influenzae, burnetii, Synechocystis sp. PCC 6803, Bacillus subtilis, Shigella flexneri, Sodalis glossinidius, Shigella dysenteriae, Shigella sonnei, Thermus thermophilus, Pectobacterium atrosepticum, Vibrio vulnificus, Photorhabdus luminescens, Haemophilus ducreyi, Xylella fastidiosa, Vibrio parahaemolyticus, Pseudomonas syringae, Pseudomonas putida, Shewanella oneidensis, Xanthomonas campestris, Xanthomonas citri, Pasteurella multocida, Pseudomonas aeruginosa, Vibrio cholerae; source RHEA
S-Adenosylmethionine => S-Adenosylhomocysteine; enzyme: Putative ribosomal RNA large subunit methyltransferase H; found in 618 microbes, among them Methanosaeta thermophila, labreanum, Methanococcus maripaludis, Methanococcus vannielii, Methanoregula boonei, Methanospirillum hungatei, Listeria welshimeri, Burkholderia cenocepacia, Aeromonas hydrophila, Shewanella sp. ANA-3, Magnetococcus marinus, Syntrophobacter fumaroxidans, Gramella forsetii, Clostridium novyi, Francisella tularensis, Bacillus thuringiensis, Campylobacter fetus, Bifidobacterium adolescentis, Escherichia coli, Pelobacter carbinolicus, Paracoccus denitrificans, Yersinia enterocolitica, Azoarcus sp. BH72, Neisseria meningitidis, Shewanella sp. W3-18-1, Shewanella amazonensis, Psychromonas ingrahamii, Acidovorax citrulli, Marinobacter nauticus, bacilliformis, Burkholderia mallei, Desulfovibrio vulgaris, Polaromonas naphthalenivorans, Campylobacter jejuni, Acidovorax sp. JS42, Verminephrobacter eiseniae, Halorhodospira halophila, Prochlorococcus marinus, Streptococcus pyogenes, Lactococcus lactis, Methylibium petroleiphilum, Streptococcus salivarius, Shewanella baltica, Clostridium thermocellum, Acinetobacter baumannii, Actinobacillus pleuropneumoniae, Burkholderia pseudomallei, Rhodobacter sphaeroides, Shewanella loihica, Herminiimonas arsenicoxydans, thermodenitrificans, Desulfotomaculum reducens, Burkholderia vietnamiensis, Aeromonas salmonicida, Polynucleobacter necessarius, Yersinia pestis, Stutzerimonas stutzeri, Streptococcus suis, Enterobacter sp. 638, Caldicellulosiruptor saccharolyticus, mendocina, Shewanella putrefaciens, Bradyrhizobium sp. ORS278, Pelotomaculum thermopropionicum, Bradyrhizobium sp. BTAi1, Dichelobacter nodosus, Vibrio cholerae, Flavobacterium johnsoniae, Acidiphilium cryptum, Geobacter uraniireducens, Synechococcus sp. WH 7803, Synechococcus sp. RCC307, Clostridium botulinum, Legionella pneumophila, Thermotoga petrophila, Staphylococcus aureus, Mycoplasma agalactiae, Clostridium kluyveri, Haemophilus influenzae, Sphingomonas wittichii, Limosilactobacillus reuteri, Brucella ovis, Pseudomonas putida, Psychrobacter sp. PRwf-1, Flavobacterium psychrophilum, Bacteroides vulgatus, Parabacteroides distasonis, Thermosipho melanesiensis, beijerinckii, Nitratiruptor sp. SB155-2, Sulfurovum sp. NBC37-1, Janthinobacterium sp. Marseille, Klebsiella pneumoniae, Alkaliphilus metalliredigens, Sinorhizobium medicae, Pseudomonas aeruginosa, Actinobacillus succinogenes, Marinomonas sp. MWYL1, Ochrobactrum anthropi, pseudotuberculosis, Bacillus cytotoxicus, Campylobacter curvus, Anaeromyxobacter sp. Fw109-5, Fervidobacterium nodosum, Parvibaculum lavamentivorans, Campylobacter hominis, Xanthobacter autotrophicus, Cronobacter sakazakii, Vibrio campbellii, amyloliquefaciens, Campylobacter concisus, Citrobacter koseri, Streptococcus gordonii, Arcobacter butzleri, Thermotoga lettingae, Bacillus pumilus, Shewanella sediminis, Serratia proteamaculans, Shewanella pealeana, Azorhizobium caulinodans, Dinoroseobacter shibae, Alkaliphilus oremlandii, Lactobacillus helveticus, Burkholderia multivorans, Petrotoga mobilis, Delftia acidovorans, Sorangium cellulosum, Gluconacetobacter diazotrophicus, Bartonella tribocorum, Bordetella petrii, burnetii, Lachnoclostridium phytofermentans, Salmonella enterica, Acholeplasma laidlawii, Bacillus weihenstephanensis, Methylobacterium extorquens, Thermoanaerobacter sp. X514, Thermoanaerobacter pseudethanolicus; source RHEA
S-Adenosylmethionine => S-Adenosylhomocysteine; enzyme: Ribosomal RNA small subunit methyltransferase F; found in 87 microbes, among them Aeromonas hydrophila, Shewanella sp. ANA-3, Escherichia coli, Shewanella sp. W3-18-1, Shewanella amazonensis, Psychromonas ingrahamii, Shewanella baltica, Shewanella loihica, Aeromonas salmonicida, Enterobacter sp. 638, Shewanella putrefaciens, Klebsiella pneumoniae, Cronobacter sakazakii, Vibrio campbellii, Citrobacter koseri, Shewanella sediminis, Serratia proteamaculans, Shewanella pealeana, Salmonella enterica, Shewanella halifaxensis, Shewanella woodyi, Shigella boydii, tasmaniensis, Vibrio fischeri, Aliivibrio salmonicida, Escherichia fergusonii, Vibrio splendidus, Shewanella piezotolerans, Vibrio cholerae, Pectobacterium carotovorum, Shewanella frigidimarina, Shewanella sp. MR-4, Shewanella sp. MR-7, Shigella flexneri, Shewanella denitrificans, Shigella dysenteriae, Pseudoalteromonas haloplanktis, Shigella sonnei, Thermus thermophilus, Pectobacterium atrosepticum, Photobacterium profundum, Vibrio vulnificus, Vibrio parahaemolyticus, Shewanella oneidensis; source RHEA
S-Adenosylmethionine => S-Adenosylhomocysteine; enzyme: 16S rRNA (guanine(1405)-N(7))-methyltransferase; found in 7 microbes, among them Micromonospora echinospora, Frankia sp. CcI3, Proteus mirabilis, Serratia marcescens; source RHEA
S-Adenosylmethionine => S-Adenosylhomocysteine; enzyme: 16S rRNA (adenine(1408)-N(1))-methyltransferase; found in 3 microbes, among them Escherichia coli, Streptoalloteichus tenebrarius; source RHEA
S-Adenosylmethionine => S-Adenosylhomocysteine; enzyme: rRNA adenine N-6-methyltransferase; found in 18 microbes, among them Staphylococcus aureus, Staphylococcus epidermidis, Streptococcus sanguinis, Saccharopolyspora erythraea, Enterococcus faecalis, Clostridium perfringens, Escherichia coli, Bacillus subtilis, Streptococcus pneumoniae, Streptomyces fradiae, Limosilactobacillus reuteri; source RHEA
S-Adenosylmethionine => S-Adenosylhomocysteine; enzyme: Ribosomal RNA large subunit methyltransferase M; found in 170 microbes, among them Aeromonas hydrophila, Shewanella sp. ANA-3, Escherichia coli, Yersinia enterocolitica, Azoarcus sp. BH72, Shewanella sp. W3-18-1, Shewanella amazonensis, Psychromonas ingrahamii, Marinobacter nauticus, Halorhodospira halophila, Shewanella baltica, Actinobacillus pleuropneumoniae, Shewanella loihica, Aeromonas salmonicida, Yersinia pestis, Stutzerimonas stutzeri, Enterobacter sp. 638, mendocina, Shewanella putrefaciens, Haemophilus influenzae, Pseudomonas putida, Klebsiella pneumoniae, Pseudomonas aeruginosa, Actinobacillus succinogenes, Marinomonas sp. MWYL1, pseudotuberculosis, Cronobacter sakazakii, Vibrio campbellii, Citrobacter koseri, Shewanella sediminis, Serratia proteamaculans, Shewanella pealeana, Salmonella enterica, Xanthomonas campestris, Shewanella halifaxensis, Xylella fastidiosa, Haemophilus somnus, Shewanella woodyi, Stenotrophomonas maltophilia, Xanthomonas oryzae, Shigella boydii, tasmaniensis, Cellvibrio japonicus, Proteus mirabilis, Alteromonas mediterranea, Vibrio fischeri, Aliivibrio salmonicida, Escherichia fergusonii, Vibrio splendidus, Laribacter hongkongensis, Azotobacter vinelandii, Pseudomonas fluorescens, Tolumonas auensis, MZ1T, Edwardsiella ictaluri, Teredinibacter turnerae, Aggregatibacter aphrophilus, Dickeya dadantii, Dickeya zeae, Pectobacterium carotovorum, asymbiotica, Shewanella frigidimarina, Alkalilimnicola ehrlichii, Shewanella sp. MR-4, Shewanella sp. MR-7, Shigella flexneri, Alcanivorax borkumensis, Shewanella denitrificans, Pseudoalteromonas atlantica, Pseudomonas entomophila, Chromohalobacter salexigens, Saccharophagus degradans, Sodalis glossinidius, Hahella chejuensis, Shigella dysenteriae, Pseudoalteromonas haloplanktis, Shigella sonnei, psychrerythraea, Pseudomonas syringae, Aromatoleum aromaticum, Idiomarina loihiensis, Methylococcus capsulatus, succiniciproducens, Pectobacterium atrosepticum, Photobacterium profundum, Vibrio vulnificus, Photorhabdus luminescens, Haemophilus ducreyi, Vibrio parahaemolyticus, Shewanella oneidensis, Xanthomonas citri; source RHEA
L-Glutamine => S-Adenosylhomocysteine; enzyme: Release factor glutamine methyltransferase; found in 81 microbes, among them Mycobacterium smegmatis, Corynebacterium glutamicum, Clostridium botulinum, Flavobacterium psychrophilum, Agrobacterium tumefaciens, Chloroflexus aurantiacus, Chlamydia trachomatis, Thermodesulfovibrio yellowstonii, Dictyoglomus turgidum, Borreliella burgdorferi, Aquifex aeolicus, Escherichia coli, Shigella flexneri, Salmonella enterica, Haemophilus influenzae, Mycobacterium leprae, Bacillus subtilis, Buchnera aphidicola, Synechocystis sp. PCC 6803, Mycobacterium tuberculosis, Candidatus Koribacter versatilis, Rickettsia bellii, Staphylococcus aureus, Moorella thermoacetica, Rhodospirillum rubrum, Salinibacter ruber DSM 13855, Shigella dysenteriae, Rhodobacter sphaeroides, Rickettsia felis, Vibrio fischeri, Neisseria gonorrhoeae, Francisella tularensis, Burkholderia pseudomallei, Rickettsia typhi, Mesoplasma florum, Mycoplasma mycoides, Desulfovibrio vulgaris, Geobacter sulfurreducens, Yersinia pestis, Gloeobacter violaceus, Rhodopirellula baltica, Prochlorococcus marinus, Bordetella pertussis, Bacillus cereus, Bacillus anthracis, Enterococcus faecalis, burnetii, Xylella fastidiosa, Bradyrhizobium japonicum, thetaiotaomicron, Thermosynechococcus elongatus, Streptococcus pneumoniae, Shewanella oneidensis, Leptospira interrogans serovar Lai str. 56601, Bifidobacterium longum, Chlorobium tepidum, Xanthomonas campestris, Fusobacterium nucleatum, Listeria monocytogenes, Rickettsia conorii, acetobutylicum, Mesorhizobium japonicum, Caulobacter crescentus, Lactococcus lactis, Pasteurella multocida, Pseudomonas aeruginosa, Streptomyces coelicolor, Vibrio cholerae, Deinococcus radiodurans, Thermotoga maritima, Rickettsia prowazekii, Schizosaccharomyces pombe, Saccharomyces cerevisiae; source RHEA
S-Adenosylmethionine => S-Adenosylhomocysteine; enzyme: 23S rRNA (guanine(745)-N(1))-methyltransferase; found in 1 microbe, among them Escherichia coli; source RHEA
S-Adenosylmethionine => S-Adenosylhomocysteine; enzyme: 23S rRNA (guanine(748)-N(1))-methyltransferase; found in 1 microbe, among them Streptomyces fradiae; source RHEA
S-Adenosylmethionine => S-Adenosylhomocysteine; enzyme: 23S rRNA (uracil(1939)-C(5))-methyltransferase RlmD; found in 163 microbes, among them Burkholderia cenocepacia, Aeromonas hydrophila, Shewanella sp. ANA-3, Francisella tularensis, Escherichia coli, Yersinia enterocolitica, Azoarcus sp. BH72, Shewanella sp. W3-18-1, Shewanella amazonensis, Psychromonas ingrahamii, Acidovorax citrulli, Marinobacter nauticus, Polaromonas naphthalenivorans, Acidovorax sp. JS42, Verminephrobacter eiseniae, Shewanella baltica, Aeromonas salmonicida, Enterobacter sp. 638, Shewanella putrefaciens, Candidatus Vesicomyosocius okutanii, Dichelobacter nodosus, Vibrio cholerae, Legionella pneumophila, Klebsiella pneumoniae, Marinomonas sp. MWYL1, Cronobacter sakazakii, Vibrio campbellii, Citrobacter koseri, Shewanella sediminis, Shewanella pealeana, Shewanella halifaxensis, Acinetobacter baumannii, Shewanella woodyi, Polynucleobacter necessarius, Stenotrophomonas maltophilia, Ralstonia pickettii, tasmaniensis, Cellvibrio japonicus, Proteus mirabilis, Acidithiobacillus ferrooxidans, Vibrio fischeri, Aliivibrio salmonicida, Vibrio splendidus, Shewanella piezotolerans, Tolumonas auensis, Edwardsiella ictaluri, Pectobacterium carotovorum, balearica, Halomonas elongata, Haemophilus parainfluenzae, lactamica, Alteromonas mediterranea, mediterranea, SN2, posidonica, Bacillus subtilis, Haemophilus influenzae, Photobacterium angustum, Pseudomonas aeruginosa, Shewanella frigidimarina, Alkalilimnicola ehrlichii, Burkholderia ambifaria, Shewanella sp. MR-4, Shewanella sp. MR-7, Haemophilus somnus, Ralstonia eutropha, Shigella flexneri, Alcanivorax borkumensis, Polaromonas sp. JS666, Shewanella denitrificans, Burkholderia xenovorans, Methylobacillus flagellatus, Pseudomonas entomophila, Cupriavidus metallidurans, Psychrobacter cryohalolentis, Chromohalobacter salexigens, Rhodoferax ferrireducens, avium, Xanthomonas oryzae, Hahella chejuensis, Burkholderia thailandensis, Nitrosospira multiformis, Thiomicrospira crunogena, Shigella boydii, Shigella dysenteriae, Burkholderia sp. 383, Xanthomonas campestris, Pseudoalteromonas haloplanktis, Nitrosococcus oceani, Burkholderia pseudomallei, Pseudomonas fluorescens, Thiobacillus denitrificans, Shigella sonnei, Dechloromonas aromatica, psychrerythraea, Pseudomonas syringae, Psychrobacter arcticus, Salmonella enterica, Aromatoleum aromaticum, Idiomarina loihiensis, Methylococcus capsulatus, Burkholderia mallei, succiniciproducens, Pectobacterium atrosepticum, Acinetobacter sp. ADP1, Photobacterium profundum, Vibrio vulnificus, Photorhabdus luminescens, Chromobacterium violaceum, Haemophilus ducreyi, Bordetella pertussis, Bordetella parapertussis, Bordetella bronchiseptica, Xylella fastidiosa, Vibrio parahaemolyticus, Pseudomonas putida, Shewanella oneidensis, Xanthomonas citri, Ralstonia solanacearum, Pasteurella multocida, Rubrivivax gelatinosus; source RHEA
S-Adenosylmethionine => S-Adenosylhomocysteine; enzyme: Ribosomal RNA large subunit methyltransferase I; found in 81 microbes, among them Aeromonas hydrophila, Shewanella sp. ANA-3, Escherichia coli, Yersinia enterocolitica, Shewanella sp. W3-18-1, Shewanella amazonensis, Shewanella baltica, Aeromonas salmonicida, Yersinia pestis, Enterobacter sp. 638, Shewanella putrefaciens, Vibrio cholerae, Klebsiella pneumoniae, pseudotuberculosis, Cronobacter sakazakii, Vibrio campbellii, Citrobacter koseri, Serratia proteamaculans, Salmonella enterica, Shigella boydii, tasmaniensis, Alteromonas mediterranea, Vibrio fischeri, Aliivibrio salmonicida, Tolumonas auensis, Shewanella frigidimarina, Shewanella sp. MR-4, Shewanella sp. MR-7, Shigella flexneri, Shewanella denitrificans, Pseudoalteromonas atlantica, Shigella dysenteriae, Pseudoalteromonas haloplanktis, psychrerythraea, Photobacterium profundum, Vibrio vulnificus, Vibrio parahaemolyticus, Shewanella oneidensis; source RHEA
di-mu-Sulfido-diiron(1+) => 5'-Deoxyadenosine; enzyme: Ribosomal RNA large subunit methyltransferase N; found in 638 microbes, among them Nitrosopumilus maritimus, Listeria welshimeri, Burkholderia cenocepacia, Aeromonas hydrophila, Shewanella sp. ANA-3, Magnetococcus marinus, Syntrophobacter fumaroxidans, Acidothermus cellulolyticus, Gramella forsetii, Mycobacterium ulcerans, Clostridium novyi, Francisella tularensis, Mycobacterium smegmatis, Bacillus thuringiensis, Campylobacter fetus, Bifidobacterium adolescentis, Escherichia coli, Pelobacter carbinolicus, Candidatus Ruthia magnifica, Paracoccus denitrificans, Chlorobium phaeobacteroides, Neisseria meningitidis, Yersinia enterocolitica, Azoarcus sp. BH72, Mycobacterium bovis, Shewanella sp. W3-18-1, Shewanella amazonensis, Nocardioides sp. JS614, Psychromonas ingrahamii, Mycobacterium vanbaalenii, Acidovorax citrulli, Marinobacter nauticus, Mycobacterium sp. KMS, bacilliformis, Burkholderia mallei, Desulfovibrio vulgaris, Polaromonas naphthalenivorans, Campylobacter jejuni, Acidovorax sp. JS42, Verminephrobacter eiseniae, Halorhodospira halophila, Prochlorococcus marinus, Streptococcus pyogenes, Lactococcus lactis, Methylibium petroleiphilum, Streptococcus salivarius, Shewanella baltica, Clostridium thermocellum, Acinetobacter baumannii, Actinobacillus pleuropneumoniae, Burkholderia pseudomallei, Rhodobacter sphaeroides, Mycobacterium sp. JLS, Shewanella loihica, Saccharopolyspora erythraea, Herminiimonas arsenicoxydans, thermodenitrificans, Desulfotomaculum reducens, Burkholderia vietnamiensis, Corynebacterium glutamicum, Chlorobium phaeovibrioides, Aeromonas salmonicida, Polynucleobacter necessarius, Mycobacterium gilvum, Yersinia pestis, Stutzerimonas stutzeri, Streptococcus suis, Enterobacter sp. 638, Salinispora tropica, Caldicellulosiruptor saccharolyticus, mendocina, Shewanella putrefaciens, Bradyrhizobium sp. ORS278, Candidatus Vesicomyosocius okutanii, Pelotomaculum thermopropionicum, Bradyrhizobium sp. BTAi1, Dichelobacter nodosus, Vibrio cholerae, Flavobacterium johnsoniae, Acidiphilium cryptum, Geobacter uraniireducens, Synechococcus sp. WH 7803, Synechococcus sp. RCC307, Clostridium botulinum, Legionella pneumophila, Thermotoga petrophila, Staphylococcus aureus, Mycobacterium tuberculosis, Haemophilus influenzae, Roseiflexus sp. RS-1, Sphingomonas wittichii, Brucella ovis, Pseudomonas putida, Psychrobacter sp. PRwf-1, Flavobacterium psychrophilum, Bacteroides vulgatus, Parabacteroides distasonis, Thermosipho melanesiensis, beijerinckii, Nitratiruptor sp. SB155-2, Sulfurovum sp. NBC37-1, Janthinobacterium sp. Marseille, Klebsiella pneumoniae, Alkaliphilus metalliredigens, Sinorhizobium medicae, Pseudomonas aeruginosa, Actinobacillus succinogenes, Marinomonas sp. MWYL1, Kineococcus radiotolerans, Ochrobactrum anthropi, pseudotuberculosis, Bacillus cytotoxicus, Campylobacter curvus, Anaeromyxobacter sp. Fw109-5, Fervidobacterium nodosum, Parvibaculum lavamentivorans, Campylobacter hominis, Xanthobacter autotrophicus, Cronobacter sakazakii, Vibrio campbellii, Roseiflexus castenholzii, amyloliquefaciens, Campylobacter concisus, Citrobacter koseri, Streptococcus gordonii, Arcobacter butzleri, Thermotoga lettingae, Bacillus pumilus, Shewanella sediminis, Serratia proteamaculans, Shewanella pealeana, Azorhizobium caulinodans, Frankia sp. EAN1pec, Dinoroseobacter shibae, Salinispora arenicola, Alkaliphilus oremlandii, Desulfococcus oleovorans, Herpetosiphon aurantiacus, Petrotoga mobilis, Delftia acidovorans, Sorangium cellulosum, Bordetella petrii, Bartonella tribocorum, burnetii, Lachnoclostridium phytofermentans, Brucella canis, Salmonella enterica; source RHEA
S-Adenosylmethionine => S-Adenosylhomocysteine; enzyme: Ribosomal RNA small subunit methyltransferase E; found in 21 microbes, among them Helicobacter pylori, hyopneumoniae, Borreliella burgdorferi, Aquifex aeolicus, Treponema pallidum, Escherichia coli, Shigella flexneri, Dickeya dadantii, Haemophilus influenzae, Bacillus subtilis, Buchnera aphidicola, Mycobacterium bovis, Synechocystis sp. PCC 6803, Mycobacterium tuberculosis, Rickettsia conorii, Rickettsia prowazekii; source RHEA
S-Adenosylmethionine => S-Adenosylhomocysteine; enzyme: Ribosomal RNA small subunit methyltransferase I; found in 42 microbes, among them Campylobacter fetus, Leptospira biflexa, Hydrogenobaculum sp. Y04AAS1, Coprothermobacter proteolyticus, Mycoplasma conjunctivae, Treponema pallidum, Mycobacterium bovis, Streptococcus pyogenes, Bacillus subtilis, Haemophilus influenzae, Mycoplasma genitalium, Helicobacter pylori, Buchnera aphidicola, Escherichia coli, Synechocystis sp. PCC 6803, Mycoplasma pneumoniae, Mycobacterium tuberculosis, borgpetersenii, Erythrobacter litoralis, Borrelia garinii, Xylella fastidiosa, Mesorhizobium japonicum, Mycoplasma pulmonis, Pasteurella multocida, Pseudomonas aeruginosa, Neisseria meningitidis, Bacillus halodurans, Vibrio cholerae, Thermotoga maritima, Rickettsia prowazekii; source RHEA
S-Adenosylmethionine => S-Adenosylhomocysteine; enzyme: Ribosomal RNA small subunit methyltransferase H; found in 840 microbes, among them Listeria welshimeri, Arthrobacter sp. FB24, Burkholderia cenocepacia, Aeromonas hydrophila, Shewanella sp. ANA-3, Magnetococcus marinus, Syntrophobacter fumaroxidans, Acidothermus cellulolyticus, Gramella forsetii, Mycobacterium ulcerans, Clostridium novyi, Francisella tularensis, Mycobacterium avium, Mycobacterium smegmatis, Bacillus thuringiensis, Campylobacter fetus, Bifidobacterium adolescentis, Escherichia coli, Pelobacter carbinolicus, Candidatus Ruthia magnifica, Paracoccus denitrificans, Chlorobium phaeobacteroides, Yersinia enterocolitica, Azoarcus sp. BH72, Mycobacterium bovis, Neisseria meningitidis, Borrelia turicatae, Arthrobacter aurescens, Shewanella sp. W3-18-1, Shewanella amazonensis, Nocardioides sp. JS614, Psychromonas ingrahamii, Mycobacterium vanbaalenii, Acidovorax citrulli, Marinobacter nauticus, Mycobacterium sp. KMS, bacilliformis, Burkholderia mallei, Desulfovibrio vulgaris, Polaromonas naphthalenivorans, Campylobacter jejuni, Acidovorax sp. JS42, Verminephrobacter eiseniae, Halorhodospira halophila, Prochlorococcus marinus, Streptococcus pyogenes, Lactococcus lactis, Methylibium petroleiphilum, Streptococcus salivarius, Shewanella baltica, Clostridium thermocellum, Acinetobacter baumannii, Actinobacillus pleuropneumoniae, Burkholderia pseudomallei, Rhodobacter sphaeroides, Mycobacterium sp. JLS, Shewanella loihica, Saccharopolyspora erythraea, Herminiimonas arsenicoxydans, thermodenitrificans, Desulfotomaculum reducens, Burkholderia vietnamiensis, Corynebacterium glutamicum, Chlorobium phaeovibrioides, Aeromonas salmonicida, Polynucleobacter necessarius, Mycobacterium gilvum, Yersinia pestis, Stutzerimonas stutzeri, Streptococcus suis, Enterobacter sp. 638, Salinispora tropica, Caldicellulosiruptor saccharolyticus, mendocina, Shewanella putrefaciens, Bradyrhizobium sp. ORS278, Orientia tsutsugamushi, Clavibacter michiganensis, Candidatus Vesicomyosocius okutanii, Pelotomaculum thermopropionicum, Bradyrhizobium sp. BTAi1, Dichelobacter nodosus, Flavobacterium johnsoniae, Dehalococcoides sp. BAV1, Acidiphilium cryptum, Geobacter uraniireducens, Synechococcus sp. WH 7803, Synechococcus sp. RCC307, Clostridium botulinum, Legionella pneumophila, Thermotoga petrophila, Staphylococcus aureus, Mycoplasma agalactiae, Mycobacterium tuberculosis, Haemophilus influenzae, Roseiflexus sp. RS-1, Sphingomonas wittichii, Limosilactobacillus reuteri, Brucella ovis, Pseudomonas putida, Psychrobacter sp. PRwf-1, Flavobacterium psychrophilum, Bacteroides vulgatus, Parabacteroides distasonis, Thermosipho melanesiensis, beijerinckii, Nitratiruptor sp. SB155-2, Sulfurovum sp. NBC37-1, Janthinobacterium sp. Marseille, Klebsiella pneumoniae, Alkaliphilus metalliredigens, Sinorhizobium medicae, Pseudomonas aeruginosa, Actinobacillus succinogenes, Marinomonas sp. MWYL1, Kineococcus radiotolerans, Ochrobactrum anthropi, pseudotuberculosis, Bacillus cytotoxicus, Campylobacter curvus, Anaeromyxobacter sp. Fw109-5, Fervidobacterium nodosum, Parvibaculum lavamentivorans, Campylobacter hominis, Xanthobacter autotrophicus, Cronobacter sakazakii, Vibrio campbellii, Roseiflexus castenholzii, amyloliquefaciens, Campylobacter concisus, Citrobacter koseri, Streptococcus gordonii, Arcobacter butzleri, Rickettsia canadensis, Rickettsia massiliae, Thermotoga lettingae, Bacillus pumilus, Shewanella sediminis, Serratia proteamaculans, Rickettsia akari, Rickettsia rickettsii, Rickettsia bellii, Shewanella pealeana, Azorhizobium caulinodans, Frankia sp. EAN1pec, Dinoroseobacter shibae, Salinispora arenicola, Alkaliphilus oremlandii; source RHEA